Organism: Pseudomonas aeruginosa PAO1
Location: Cytoplasmic
General function: cellular protein metabolic process, translation
Specific function: structural constituent of ribosome

Gene Ontology:
Component: intracellular; ribosome; ribosomal subunit
Function: structural constituent of ribosome
Process: cellular protein metabolic process; translation

Protein: 50S ribosomal protein L19 (rplS, PA3742)